Organism: Pseudomonas paraeruginosa PA7
EC: 1.2.1.8

Function:
Involved in the biosynthesis of the osmoprotectant glycine betaine. Catalyzes the reversible oxidation of betaine aldehyde to the corresponding acid.

Enzyme or complex: Protein maoC  (NAD/NADP-dependent betaine aldehyde dehydrogenase, betB, UniProt A6VEI4)